CTP biosynthesis via de novo pathway in Clostridium acetobutylicum (strain ATCC 824 / DSM 792 / JCM 1419 / IAM 19013 / LMG 5710 / NBRC 13948 / NRRL B-527 / VKM B-1787 / 2291 / W)

Class: Pyrimidine metabolism

Sub-pathway: UDP from UMP (UMPK route)
Step 1 of 1: Uridylate kinase, gene pyrH (CA_C1789), UniProt Q97I64, EC 2.7.4.22
  UMP + ATP = UDP + ADP [RHEA:24400]
  Regulation: Allosterically activated by GTP. Inhibited by UTP.
  Location: Cytoplasm
  Evidence for the pathway: by sequence model

Sub-pathway: CTP from UDP
Step 2 of 2: CTP synthase, gene pyrG (CA_C2892), UniProt Q97F61, EC 6.3.4.2
  UTP + L-glutamine + ATP + H2O = CTP + L-glutamate + ADP + phosphate + 2 H(+) [RHEA:26426]
  L-glutamine + H2O = L-glutamate + NH4(+) [RHEA:15889]
  UTP + NH4(+) + ATP = CTP + ADP + phosphate + 2 H(+) [RHEA:16597]
  Regulation: Allosterically activated by GTP, when glutamine is the substrate; GTP has no effect on the reaction when ammonia is the substrate. The allosteric effector GTP functions by stabilizing the protein conformation that binds the tetrahedral intermediate(s) formed during glutamine hydrolysis. Inhibited by the product CTP, via allosteric rather than competitive inhibition.
  Evidence for the pathway: by sequence model
